Salb-GEM: Valine, leucine, and isoleucine metabolism
Organism: Streptomyces albus J1074
19 reactions and 19 genes.
The model file names no subsystems; reactions are grouped by the subsystem or pathway that their identifiers have in BiGG, VMH, KEGG or MetaCyc, so a group may be only a fragment of its pathway.

reaction | equation | compartment | EC | gene rule | PMID
acetolactate synthase | H+ + 2 Pyruvate -> (S)-2-Acetolactate + CO2 | cytoplasm | 2.2.1.6 | (XNR_1321 and XNR_1320) or (XNR_4225 and XNR_1320) | -
2,3-dihydroxy-isovalerate:NADP+ oxidoreductase (isomerizing);(R)-2,3-dihydroxy-3-methylbutanoate isomeroreductase | (R)-2,3-Dihydroxy-3-methylbutanoate + NADP+ <-> (S)-2-Acetolactate + H+ + NADPH | cytoplasm | 1.1.1.86 | XNR_1319 | -
dihydroxy-acid dehydratase (2,3-dihydroxy-3-methylbutanoate) | (R)-2,3-Dihydroxy-3-methylbutanoate -> 3-Methyl-2-oxobutanoate + H2O | cytoplasm | 4.2.1.9 | XNR_3504 | -
2-isopropylmalate synthase | 3-Methyl-2-oxobutanoate + H2O <-> 3-Carboxy-3-hydroxy-4-methylpentanoate + CoA + H+ | cytoplasm | 2.3.3.13 | XNR_1299 or XNR_4410 | -
2-isopropylmalate hydratase | 2-Isopropylmaleate + H2O <-> 3-Carboxy-3-hydroxy-4-methylpentanoate | cytoplasm | 4.2.1.33 | XNR_1255 and XNR_1254 | -
valine dehydrogenase (NAD, irreversible) | H2O + NAD+ + L-Valine <-> 3-Methyl-2-oxobutanoate + H+ + NADH + Ammonium | cytoplasm | 1.4.1.23 | XNR_2839 | -
valine transaminase | 3-Methyl-2-oxobutanoate + L-Glutamate <-> 2-Oxoglutarate + L-Valine | cytoplasm | 2.6.1.42 | XNR_1304 or XNR_5309 | -
isoleucine transaminase | (S)-3-Methyl-2-oxopentanoate + L-Glutamate <-> 2-Oxoglutarate + L-Isoleucine | cytoplasm | 2.6.1.42 | XNR_1304 or XNR_5309 | -
leucine transaminase | 4-Methyl-2-oxopentanoate + L-Glutamate <-> 2-Oxoglutarate + L-Leucine | cytoplasm | 2.6.1.42 | XNR_1304 or XNR_5309 | -
L-leucine:NAD+ oxidoreductase (deaminating) | H2O + L-Leucine + NAD+ <-> 4-Methyl-2-oxopentanoate + H+ + NADH + Ammonium | cytoplasm | 1.4.1.9 | XNR_2839 | -
valinemdashpyruvate aminotransferase | Pyruvate + L-Valine <-> 3-Methyl-2-oxobutanoate + L-Alanine | cytoplasm | 2.6.1.66 | XNR_2513 or XNR_4064 | -
3-isopropylmalate dehydrogenase | 3-Carboxy-2-hydroxy-4-methylpentanoate + NAD+ <-> 3-Carboxy-4-methyl-2-oxopentanoate + H+ + NADH | cytoplasm | 1.1.1.85 | XNR_1305 | -
2-Oxo-4-methyl-3-carboxypentanoate decarboxylation | 3-Carboxy-4-methyl-2-oxopentanoate + H+ -> 4-Methyl-2-oxopentanoate + CO2 | cytoplasm | 1.1.1.85 | XNR_1305 | -
3-isopropylmalate dehydratase | 3-Carboxy-2-hydroxy-4-methylpentanoate <-> 2-Isopropylmaleate + H2O | cytoplasm | 4.2.1.33 | XNR_1255 and XNR_1254 | -
methylmalonate-semialdehyde dehydrogenase | CPD-12179 + CoA + H2O + NAD+ -> H+ + Bicarbonate + NADH + Propanoyl-CoA | cytoplasm | 1.2.1.27 | XNR_0154 or XNR_4241 | -
L-threonine deaminase | L-Threonine -> 2-Oxobutanoate + Ammonium | cytoplasm | 4.3.1.19 | XNR_2291 or XNR_4041 | -
2-aceto-2-hydroxybutanoate synthase | 2-Oxobutanoate + H+ + Pyruvate -> (S)-2-Aceto-2-hydroxybutanoate + CO2 | cytoplasm | 2.2.1.6 | (XNR_1321 and XNR_1320) or (XNR_4225 and XNR_1320) | -
ketol-acid reductoisomerase (2-Aceto-2-hydroxybutanoate) | (S)-2-Aceto-2-hydroxybutanoate + H+ + NADPH -> (R)-2,3-Dihydroxy-3-methylpentanoate + NADP+ | cytoplasm | 1.1.1.86 | XNR_1319 | -
Dihydroxy-acid dehydratase (2,3-dihydroxy-3-methylpentanoate) | (R)-2,3-Dihydroxy-3-methylpentanoate -> (S)-3-Methyl-2-oxopentanoate + H2O | cytoplasm | 4.2.1.9 | XNR_3504 | -